# GRB2-SHP-2 complex, PDGF stimulated

Organism: Homo sapiens

## Subunits
Growth factor receptor-bound protein 2 (GRB2, UniProt P62993). Isoform GRB3-3 does not bind to phosphorylated epidermal growth factor receptor (EGFR) but inhibits EGF-induced transactivation of a RAS-responsive element. Isoform GRB3-3 acts as a dominant negative protein over GRB2 and by suppressing proliferative signals, may trigger active programmed cell death
Tyrosine-protein phosphatase non-receptor type 11 (PTPN11, UniProt Q06124), EC 3.1.3.48. Acts downstream of various receptor and cytoplasmic protein tyrosine kinases to participate in the signal transduction from the cell surface to the nucleus. Dephosphorylates ROCK2 at Tyr-722 resulting in stimulatation of its RhoA binding activity.